Wnt signaling bypasses the requirement for RTK/Ras signaling during vulval induction
Activation of Wnt signaling bypasses the requirement for RTK/Ras signaling during C. elegans vulval induction. Julie E. Gleason, et al. Genes Dev. 2002 May 15;16(10):1281-1290. PMC186276, F3

Model. We propose that Wnt signaling acts to maintain lin-39 expression in all VPCs to prevent them from adopting the Fused fate. PRY-1 Axin and APR-1 APC act negatively to regulate the Wnt pathway, and BAR-1 β-catenin and POP-1 TCF act positively. In a cell in which the Ras pathway is inactive like P4.p, LIN-39 is required to adopt the 3° uninduced cell fate. In a cell in which the Ras pathway is active such as P6.p, we propose that the activity of both pathways leads to higher levels of LIN-39 expression, as has been reported by . We propose that this higher level of LIN-39 and/or other Wnt pathway targets is instructive in causing the VPC to adopt an induced cell fate. In a cell in which the Wnt pathway has been hyperactivated (e.g., pry-1 loss-of-function), higher levels of LIN-39 and/or other Wnt targets allows adoption of an induced cell fate in the absence of input from the Ras pathway.

Candidate Caenorhabditis elegans genes, from OCR of the figure and alias matching: pry-1, bar-1, apr-1, pop-1, lin-39
